MNXR160893: Phospholipase A2 (18:2(9Z,12Z)/16:0) (phosphatidylcholine)

Reaction: hexadecanoate (MNXM108) + 1-18:2(9Z,12Z)-2-lysophosphatidylcholine (MNXM1091653) = Phosphatidylcholine(18:2(9Z,12Z)/16:0) (MNXM1093779) + H2O (WATER)
Not balanced or not checked.

The same reaction in each source database:
- BiGG PLA2PC_LNA_PALM_c (Phospholipase A2 (18:2(9Z,12Z)/16:0) (phosphatidylcholine)): H+ + Hexadecanoate (n-C16:0) + 1-18:2(9Z,12Z)-2-lysophosphatidylcholine = H2O H2O + Phosphatidylcholine(18:2(9Z,12Z)/16:0)
